Biosynthesis of molybdopterin

Organism: Bacillus subtilis 168
Source: SubtiWiki functional category

Genes and their functions:
- moaA (BSU_36700): nitrate respiration
   reaction: involved in the first step of molybdenum cofactor biosynthesis (together with ydiG); AH2 + GTP + S-adenosyl-L-methionine => (8S)-3',8-cyclo-7,8-dihydroguanosine 5'-triphosphate + 5'-deoxyadenosine + A + H+ + L-methionine (according to UniProt)
   cofactors: Fe-S cluster [PMID 29292548]; S-adenosyl methionine (according to UniProt)
- moaB (BSU_29460): nitrate respiration
- moaD (BSU_14310): nitrate respiration
   product: molybdopterin synthase (small subunit)
- moaE (BSU_14300): nitrate respiration
   product: molybdopterin synthase (large subunit)
   reaction: catalyses the transfer of sulfide from moaD thiocarboxylate; 2 [molybdopterin-synthase sulfur-carrier protein]-C-terminal Gly-NH-CH2-C(O)SH + cyclic pyranopterin phosphate + H2O => 2 [molybdopterin-synthase sulfur-carrier protein]-C-terminal Gly-Gly + 4 H+ + molybdopterin (according to UniProt)
- mobA (BSU_14260): nitrate respiration
   product: molybdenum cofactor synthesis protein
   reaction: GTP + H+ + Mo-molybdopterin => diphosphate + Mo-molybdopterin guanine dinucleotide (according to UniProt)
   localization: cytoplasm (according to Swiss-Prot)
- mobB (BSU_14290): nitrate respiration
   product: molybdenum cofactor synthesis protein
- moeA (BSU_14280): nitrate respiration
   product: molybdopterin molybdenumtransferase
   EC: 2.10.1.1
   reaction: adenylyl-molybdopterin + H+ + molybdate => AMP + H2O + Mo-molybdopterin (according to UniProt)
- moeB (BSU_14270): nitrate respiration
   reaction: [molybdopterin-synthase sulfur-carrier protein]-C-terminal Gly-Gly + ATP + H+ => [molybdopterin-synthase sulfur-carrier protein]-C-terminal Gly-Gly-AMP + diphosphate (according to UniProt)
- ydiG (BSU_05960): unknown
   product: molybdenum cofactor biosynthesis protein
   reaction: involved in the first step of molybdenum cofactor biosynthesis (together with moaA); (8S)-3',8-cyclo-7,8-dihydroguanosine 5'-triphosphate => cyclic pyranopterin phosphate + diphosphate (according to UniProt)

Parent categories: Metabolism > Additional metabolic pathways > Biosynthesis of cofactors
